Complex: CD20-LCK-LYN-FYN-p75/80 complex, (Raji human B cell line)
Species: Homo sapiens
Database: CORUM
Description: Lyn accounted for most of the PTK activity in the CD20 complex. At the time of annotation, the identity of the additional member p75/80 of the protein complex was not known.
Functions: signaling
Cell line: Raji cells
Purification: coimmunoprecipitation
Reference: PMID 7545683

Subunits (4):
- LCK (LCK proto-oncogene, Src family tyrosine kinase): Tyrosine-protein kinase Lck
- MS4A1 (membrane spanning 4-domains A1): B-lymphocyte antigen CD20
- FYN (FYN proto-oncogene, Src family tyrosine kinase): Tyrosine-protein kinase Fyn
- LYN (LYN proto-oncogene, Src family tyrosine kinase): Tyrosine-protein kinase Lyn
